Caption: Model for the regulation of cell motility by the RSK-SH3P2-Myo1E axis. SH3P2 binds to and functions as a cytosolic anchor for Myo1E (1). SH3P2 interacts with Myo1E through two binding interfaces (the PR region of SH3P2 with the SH3 domain of Myo1E, and the C-terminal acidic amino acid cluster of SH3P2 with the positively charged region located at the C terminus of the TH2 domain of Myo1E; 1a), with the latter interaction appearing to be responsible for the association of the two proteins in most SH3P2-Myo1E complexes in cells (1b). Serum stimulation of cells induces activation of the ERK signaling pathway and the consequent phosphorylation of SH3P2 at Ser202 by RSK, resulting in the dissociation of Myo1E from SH3P2 (2). Serum stimulation also induces activation of the PI3K signaling pathway, resulting in the production of PI(3,4,5)P3 and consequent rearrangement of F-actin at the leading edge of the cell. Myo1E released from SH3P2 moves along the rearranged actin filaments and localizes at the tips of lamellipodia via binding of its TH2 domain to F-actin (3). The mechanical force generated by Myo1E–F-actin interaction at the plasma membrane together with the function of effector molecules transported or recruited by Myo1E through binding to its SH3 domain coordinately induce active lamellipodium formation and thereby promote cell migration. PIP2, PI(4,5)P2; PIP3, PI(3,4,5)P3.
Paper: ERK signaling promotes cell motility by inducing the localization of myosin 1E to lamellipodial tips. Susumu Tanimura, et al. J Cell Biol. 2016 Aug 15;214(4):475-489. PMC4987290, F9
Pathway figure: The regulation of cell motility by the RSK-SH3P2-Myo1E axis
